XDJ1 (SGD:S000004080)
Organism: Saccharomyces cerevisiae S288C
Type: Gene Ontology causal activity model

Annotated activities:
- XDJ1 has ATPase activator activity [direct assay: PMID 23329686]
- XDJ1 acts in protein import into mitochondrial matrix [mutant phenotype: PMID 23329686]
- XDJ1 acts in protein folding [sequence similarity: PMID 8045410]
- XDJ1 has zinc ion binding [automatically integrated combinatorial: PMID 30358795]
Other statements:
- XDJ1 (located in mitochondrial outer membrane) [direct assay: PMID 16689936]
- XDJ1 (located in mitochondrion) [high throughput direct assay: PMID 14562095]
- XDJ1 (located in nucleus) [high throughput direct assay: PMID 14562095]